Cand1: innate immunity interactions
Curated in InnateDB. Organism: Mus musculus.

Eed interacts with Cand1 (physical association). coimmunoprecipitation, stem cell, embryo, PMID 24457600; affinity chromatography technology, PMID 24457600